7 reactions in ModelSEED biochemistry, ordered through shared intermediates.

1. UDP-glucose:isoflavone 7-O-beta-D-glucosyltransferase (rxn07543): UDP-glucose + Formononetin <=> UDP + Ononin. EC 2.4.1.170
2. RXN-4762.c (rxn24008): H2O + ATP + Malonyl-CoA + Ononin <=> CoA + PPi + AMP + H+ + formononetin-7-O-glucoside-6''-malonate. EC 2.3.1.115; dG'0 -9.1 +/- 0.6 kcal/mol (eQuilibrator)
3. RXN-4763.c (rxn24009): H2O + formononetin-7-O-glucoside-6''-malonate => H+ + Malonate + Ononin. dG'0 -6.1 +/- 0.6 kcal/mol (eQuilibrator)
4. RXN-4764.c (rxn24010): H2O + Ononin <=> H+ + beta-D-Glucose + Formononetin
5. RXN-4761.c (rxn24007): Formononetin + UDP-GLUCOSE <=> UDP + Ononin. EC 2.4.1.170
6. unnamed reaction (rxn43838): H2O + Ononin <=> D-Glucose + H+ + Formononetin
7. unnamed reaction (rxn48392): Malonyl-CoA + Ononin <=> CoA + formononetin-7-O-glucoside-6''-malonate. dG'0 0.7 +/- 0.6 kcal/mol (eQuilibrator)

Name of this MetaCyc pathway: formononetin conjugates interconversion
Classes: Interconversions; Isoflavonoid Phytoalexin Biosynthesis; Isoflavonoid Biosynthesis; Phytoalexin Biosynthesis; Activation/Inactivation/Interconversion; Flavonoid Biosynthesis; Phenylpropanoid Derivative Biosynthesis; Secondary Metabolite Biosynthesis
Contained in: superpathway of formononetin derivative biosynthesis